Candidate Homo sapiens genes, from OCR of the figure and alias matching: RPL11, RPL5, SKP2
Candidate Mus musculus genes, from OCR of the figure and alias matching: Rpl11, Rpl5, Skp2

Caption: Under normal cell growth conditions, the pre‐ribosomal complex formed by RPL5, RPL11, and 5S rRNA is incorporated into nascent ribosomes (Left panel). When nucleotide levels become limiting for 47S rRNA synthesis, ribosome biogenesis is impaired, which converts the RPL5/RPL11/5S rRNA complex into the IRBC complex, which is able to bind and inhibit MDM2, releasing p53, leading to p21 induction and G1 arrest (Middle panel). However, a more severe drop in nucleotide levels leads to the degradation of p21 by the proteasome, impairing IRBC‐dependent G1 arrest and allowing S phase entry despite reduced nucleotide pools. Cells are therefore exposed to replicative stress, sensed by the ATR‐Chk1 pathway responsible for p53 S15 phosphorylation. Chronic replicative stress leads to DNA damage and eventually genomic instability, key events in tumor progression (Right panel).
Paper: Nucleotide depletion reveals the impaired ribosome biogenesis checkpoint as a barrier against DNA damage. Joffrey Pelletier, et al. EMBO J. 2020 Jul 1;39(13):e103838. PMC7327477, F7
Pathway figure: Nucleotide depletion reveals the impaired ribosome biogenesis checkpoint as a barrier against DNA damage
